Halr1 (MGI:MGI:3705267)
GO-CAM causal activity model. Organism: Mus musculus.

Annotated activities:
- Halr1 acts causally upstream of or within regulation of gene expression [mutant phenotype: PMID 26034286]
- Halr1 acts causally upstream of or within negative regulation of transcription by RNA polymerase II [genetic interaction: PMID 23723417]
- Halr1 acts causally upstream of or within cellular response to retinoic acid [direct assay: PMID 23723417]
- Halr1 has protein binding; input Purb [physical interaction: PMID 23723417]